MNXR202776: reaction in the MetaNetX namespace

Reaction: 9-hydroxy-octadecanoate (MNXM104659) + 1,2,3-tri-(9Z-octadecenoyl)-glycerol (MNXM1107758) = 1,3-di-(9Z-octadecenoyl)-glycerol (MNXM124515) + 9-(9Z-octadecenoyloxy)-octadecanoate (MNXM163230)
Mass and charge balanced.

The same reaction in each source database:
- Rhea 77935: 1,2,3-tri-(9Z-octadecenoyl)-glycerol + 9-hydroxy-octadecanoate = 9-(9Z-octadecenoyloxy)-octadecanoate + 1,3-di-(9Z-octadecenoyl)-glycerol
